Pathway figure: Irradiated Riboflavin Diminishes the Aggressiveness of Melanoma In Vitro and In Vivo
Paper: Irradiated Riboflavin Diminishes the Aggressiveness of Melanoma In Vitro and In Vivo . Daisy Machado, et al. PLoS One. 2013;8(1):e54269. PMC3546980, Figure 7
Candidate Homo sapiens genes, from OCR of the figure and alias matching: TIMP1, SHH, SMO, KIF7, SUFU, GLI2, MTOR, MYC

Caption: iRF decreases the capacity of cell migration through inhibition of MMP-9 and MMP-2 activities as well as expression. Furthermore, the expression of a physiological inhibitor of MMPs, TIMP-1, was augmented by iRF. In addition, cell survival mediator, mTOR, was less active as well as Src kinase, an important key player of cell invasion. As we have shown previously in other cancer cell lines, iRF also induced B16F10 cells death by apoptosis since the expression of anti-apoptotic protein Bcl-2 is reduced. Bcl-2 acts by inhibiting Bax, a pro-apoptotic protein responsible to cytochrome-C release, and activation of caspases, leading cells to apoptosis. Furthermore, the expression of cIAP, a caspase 3, was diminished. HH is another pathway that seems to be important for iRF antimelanoma action. iRF inhibits HH pathway by downregulating GLI-1 and PATCH expression and overexpression of SUFU. GLI-1 can be sequestered by SUFU forming a complex with kif7 (Cos homologue in mice), thus keeping GLI-1 in the cytoplasm and preventing translocation to the nucleus, making it unable to activate the transcriptional program of the HH pathway.
